The regulatory mechanisms of G protein signalling pathways in Saccharomyces cerevisiae and typical filamentous fungi (such as Neurospora crassa, Aspergillus nidulans, and Botrytis cinerea)
Structural composition and functional diversities of G proteins in fungi. Yuanyuan Xia, et al. Mycology. 2025 Aug 31;17(2). PMC13267034, F6

Summary of the regulatory mechanisms of G protein signalling pathways in Saccharomyces cerevisiae and typical filamentous fungi (such as Neurospora crassa, Aspergillus nidulans, and Botrytis cinerea). In these fungi, G proteins predominantly orchestrate multiple biological processes including growth, development, and environmental adaptation through two canonical pathways: cAMP/PKA (yellow part) and MAPK signalling (blue part) cascades. In filamentous fungi, three major MAPK signalling pathways are commonly recognised: the cell wall integrity (CWI) pathway, the high osmolarity glycerol (HOG) pathway, and the development/pathogenicity-associated pathway. Notably, only the developmental/pathogenic filamentation-related pathway is directly regulated by G proteins, while the other two pathways are indirectly influenced by G protein signalling. Specifically, G proteins can activate Rho GTPase in the CWI pathway; and PKA generated through the cAMP signalling cascade exerts specific regulatory effects on MAPK Hog1 in the HOG pathways. These signals regulate the various phenotypic traits of fungi by activating downstream transcription factors, including AtfA, Cdtf1, Mbp1, Mcm1, Msn2/4, RlmA, Som1, Ste12, StuA, Swi6, and Tec1. AC, adenylate cyclase; PKC, protein kinase C; WCS, cell wall integrity and stress response component; Sho1/Sln1, receptor proteins. The dotted line represents indirect regulation, and the solid line represents direct regulation. This figure was created with BioGDP.com
